Organism: Homo sapiens

Regulation collected from pathway and interaction resources:
- Binding partners, no direction known: BYSL [InnateDB, IntAct; PMID 25416956, 32296183]; PRPF31 [HINT, IntAct; PMID 25910212, 25416956]; TTC12 [HINT, IntAct; PMID 26871637, 25416956]; ZGPAT [HINT, IntAct; PMID 26871637, 25416956]

Intercellular roles and location: intracellular

Target: MIPOL1
Identifier: Q8TD10
Protein name: Mirror-image polydactyly gene 1 protein